Curated chemical-gene interactions, Comparative Toxicogenomics Database
Organism: Oryctolagus cuniculus

Interactions in context:
- the compound affects the reaction [PRL protein results in increased expression of CSN1S1 mRNA] (PMID 8472863)

Compound: 2-hydroxyphenylacetic acid (MeSH C005756)
